Reaction: 3-amino-5-hydroxybenzoyl-[ansatrienin PKS] + diphosphate + AMP = a holo acp domain within a [polyketide synthase] + ATP + 3-amino-5-hydroxybenzoate
Mass and charge balanced.
Compounds:
- 3-amino-5-hydroxybenzoyl-[ansatrienin PKS] (MNXM1089664; metacycM:Amino-Hydroxybenzoyl-Ansatrienin-PKS), C21H30N4O10PS*2, charge -1, SMILES [*]N[C@@H](COP(=O)([O-])OCC(C)(C)[C@@H](O)C(=O)NCCC(=O)NCCSC(=O)C1=CC(O)=CC(N)=C1)C([*])=O
- diphosphate (MNXM11; chebi:33019), HO7P2, charge -3, SMILES [H]OP(=O)([O-])OP(=O)([O-])[O-]
- AMP (MNXM728294; chebi:456215), C10H12N5O7P, charge -2, SMILES NC1=NC=NC2=C1N=CN2[C@@H]1O[C@H](COP(=O)([O-])[O-])[C@@H](O)[C@H]1O
- a holo acp domain within a [polyketide synthase] (MNXM3339; metacycM:Polyketide-ACP-Proteins), C14H25N3O8PS*2, charge -1, SMILES [*]N[C@@H](COP(=O)([O-])OCC(C)(C)[C@@H](O)C(=O)NCCC(=O)NCCS)C([*])=O
- ATP (MNXM3; chebi:30616), C10H12N5O13P3, charge -4, SMILES NC1=NC=NC2=C1N=CN2[C@@H]1O[C@H](COP(=O)([O-])OP(=O)([O-])OP(=O)([O-])[O-])[C@@H](O)[C@H]1O
- 3-amino-5-hydroxybenzoate (MNXM6786; chebi:71959), C7H6NO3, charge -1, SMILES NC1=CC(O)=CC(C(=O)[O-])=C1

The same reaction in each source database:
- MetaCyc: 3-amino-5-hydroxybenzoate + ATP + a holo acp domain within a [polyketide synthase] => 3-amino-5-hydroxybenzoyl-[ansatrienin PKS] + AMP + diphosphate

Names: 3-amino-5-hydroxybenzoate--[acyl-carrier protein] ligase
EC numbers: 6.2.1.74 (3-amino-5-hydroxybenzoate--[acyl-carrier protein] ligase)
Source identifiers: MetaCyc RXN-20329
MetaNetX MNXR164748
